Protoporphyrin-IX biosynthesis in Salmonella paratyphi A (strain ATCC 9150 / SARB42)

Class: Porphyrin-containing compound metabolism

Sub-pathway: 5-aminolevulinate from L-glutamyl-tRNA(Glu)
Step 1 of 2: Glutamyl-tRNA reductase, gene hemA (SPA1096), UniProt Q5PCR0, EC 1.2.1.70
  (S)-4-amino-5-oxopentanoate + tRNA(Glu) + NADP(+) = L-glutamyl-tRNA(Glu) + NADPH + H(+) [RHEA:12344]
  Function: Catalyzes the NADPH-dependent reduction of glutamyl-tRNA(Glu) to glutamate 1-semialdehyde (GSA).
  Evidence for the pathway: by sequence model
Step 2 of 2: Glutamate-1-semialdehyde 2,1-aminomutase, gene hemL (SPA0208), UniProt Q5PD43, EC 5.4.3.8
  (S)-4-amino-5-oxopentanoate = 5-aminolevulinate [RHEA:14265]
  Cofactors: pyridoxal 5'-phosphate
  Location: Cytoplasm
  Evidence for the pathway: by sequence model

Sub-pathway: coproporphyrinogen-III from 5-aminolevulinate
Step 2 of 4: Porphobilinogen deaminase, gene hemC (SPA3779), UniProt Q5PKL7, EC 2.5.1.61
  4 porphobilinogen + H2O = hydroxymethylbilane + 4 NH4(+) [RHEA:13185]
  Cofactors: dipyrromethane
  Function: Tetrapolymerization of the monopyrrole PBG into the hydroxymethylbilane pre-uroporphyrinogen in several discrete steps.
  Evidence for the pathway: by sequence model
Step 4 of 4: Uroporphyrinogen decarboxylase, gene hemE (SPA4004), UniProt Q5PKA3, EC 4.1.1.37
  uroporphyrinogen III + 4 H(+) = coproporphyrinogen III + 4 CO2 [RHEA:19865]
  Location: Cytoplasm
  Function: Catalyzes the decarboxylation of four acetate groups of uroporphyrinogen-III to yield coproporphyrinogen-III.
  Evidence for the pathway: by sequence model

Sub-pathway: protoporphyrinogen-IX from coproporphyrinogen-III (O2 route)
Step 1 of 1: Oxygen-dependent coproporphyrinogen-III oxidase, gene hemF (SPA0415), UniProt Q5PI28, EC 1.3.3.3
  coproporphyrinogen III + O2 + 2 H(+) = protoporphyrinogen IX + 2 CO2 + 2 H2O [RHEA:18257]
  Cofactors: a divalent metal cation
  Location: Cytoplasm
  Function: Involved in the heme biosynthesis. Catalyzes the aerobic oxidative decarboxylation of propionate groups of rings A and B of coproporphyrinogen-III to yield the vinyl groups in protoporphyrinogen-IX.
  Evidence for the pathway: by sequence model
